Pathway figure: Schematic of our bioreporter
Paper: Designing a whole cell bioreporter to show antioxidant activities of agents that work by promotion of the KEAP1–NRF2 signaling pathway. Negar Mozahheb, et al. Sci Rep. 2019;9:3248. PMC6397309, F1
Automatic matches of the figure's words to Homo sapiens gene names (unchecked): GABPA, NFE2L2, TNFSF14, ARF4, ME1, MKS1

Caption: Schematic of our bioreporter. During NRF2-KEAP1 pathway activation, NRF2 is disassociated from its repressor protein in the cytoplasm, KEAP1, followed by its translocation to the nucleus, binding to its ARE at the upstream of the NRF2 gene and also that of transfected vector’s luciferase.
